granule associated Rac and RHOG effector protein 1
KEGG ortholog K26671
Symbol: GARRE1

## Functional classification
KEGG Orthology (KO) > Brite Hierarchies > Protein families: genetic information processing > Messenger RNA biogenesis
Messenger RNA biogenesis > Eukaryotic type > mRNA surveillance and transport factors > mRNA cycle factors > P-body specific factors

## Genes in model organisms
Homo sapiens (human): GARRE1
Mus musculus (house mouse): Garre1
Rattus norvegicus (rat): Garre1
Danio rerio (zebrafish): garre1

## Cross-references
GO: 1905762

## References
Youn JY et al. High-Density Proximity Mapping Reveals the Subcellular Organization of mRNA-Associated Granules and Bodies. Mol Cell 69:517-532.e11 (2018) doi:10.1016/j.molcel.2017.12.020
